NKX6-1 (NK6 homeobox 1)
Homo sapiens, CollecTRI

Content: signed transcription factor to target gene interactions collected from curated and text-mined resources

Activated targets (5):
- INS (insulin): ExTRI, GEREDB, NTNU curated; PMID 10567713, 10799563, 11309388, 16101311, 18506085, 19264802, 21983268, 22968147, 23382448, 9230347
- OLIG2 (oligodendrocyte transcription factor 2): Pavlidis2021; PMID 15629701
- E2F1 (E2F transcription factor 1): NTNU curated; PMID 24706823
- HNF1A (HNF1 homeobox A): ExTRI, NTNU curated; PMID 20106981
- CCNE1 (cyclin E1): ExTRI, NTNU curated; PMID 24706823

Repressed targets (2):
- GCG (glucagon): ExTRI, NTNU curated; PMID 17263687, 21824254
- PDX1 (pancreatic and duodenal homeobox 1): ExTRI, GEREDB; PMID 21108535, 9230347

Targets with no sign in the literature, counted as activated by default (13):
- WNT1 (Wnt family member 1): ExTRI; PMID 23423436
- ARX (aristaless related homeobox): ExTRI; PMID 23382704
- SLC2A2 (solute carrier family 2 member 2): ExTRI; PMID 17149590
- IAPP (islet amyloid polypeptide): ExTRI; PMID 9230347
- BLK (BLK proto-oncogene, Src family tyrosine kinase): ExTRI; PMID 19667185
- GLP1R (glucagon like peptide 1 receptor): ExTRI; PMID 17149590
- PCSK1 (proprotein convertase subtilisin/kexin type 1): ExTRI; PMID 17149590
- DNER (delta/notch like EGF repeat containing): ExTRI; PMID 21947380
- IL6 (interleukin 6): CytReg; PMID 27032575
- MAFA (MAF bZIP transcription factor A): Pavlidis2021; PMID 20584984
- NKX6-1 (NK6 homeobox 1): ExTRI; PMID 15056733
- PC (pyruvate carboxylase): ExTRI; PMID 17149590
- UGT1A1 (UDP glucuronosyltransferase family 1 member A1): ExTRI; PMID 18347054
